# chiZPQ

Organism: Escherichia coli K-12 MG1655
Source: RegulonDB 14.5
Location: 708236-710116, forward strand
Promoter sequences: the transcription start is the capital letter

Genes in order:
1. chiZ (b4808): small regulatory RNA ChiZ
2. chiP (b0681): chitooligosaccharide outer membrane channel
3. chiQ (b0682): lipoprotein ChiQ

Transcription units:
- chiZ, chiP, chiQ, from promoter chiZp, start 0 from chiZ, sequence cttacattctggttacagaaagagattgataattcgcgtcgcgaaaaatagtctgttcctGtagtcagcgagacttttctc; activated by CRP-cyclic-AMP; repressed by NagC, ChiX. Strong evidence, PMID 19400782, 24593230.
- chiQ. Weak evidence.
